Curated chemical-gene interactions, Comparative Toxicogenomics Database
Organism: Homo sapiens

Effects on cell and tissue processes:
- the compound results in decreased regulation of blood pressure, in Pulmonary Artery (PMID 2956865)
- the compound results in increased regulation of heart contraction, in Cardiovascular System (PMID 17965284)
- the compound results in increased regulation of heart rate, in Heart (PMID 10725284, 1831585, 8091821)
- the compound results in increased vasodilation, in Blood Vessels (PMID 2147834)

Compound: Enoximone (MeSH D017335)
